EC 2.7.8.17: UDP-N-acetylglucosamine--lysosomal-enzyme N-acetylglucosaminephosphotransferase

Reaction catalysed:
- N(4)-[alpha-D-mannosyl-(1->2)-alpha-D-mannosyl-(glycan)]-L-asparaginyl-[protein] + UDP-N-acetyl-alpha-D-glucosamine = N(4)-[6-(N-acetyl-alpha-D-glucosaminyl-1-phospho)-alpha-D-mannosyl-(1->2)-alpha-D-mannosyl-(glycan)]-L-asparaginyl-[protein] + UMP + H(+)
Other names: N-acetylglucosaminylphosphotransferase
Comments:
- Some other glycoproteins with high-mannose can act as acceptors, but much more slowly than lysosomal enzymes.
Class: Transferases (EC 2.-.-.-) > Transferring phosphorus-containing groups (EC 2.7.-.-) > Transferases for other substituted phosphate groups (EC 2.7.8.-)
Rhea reactions: N(4)-[alpha-D-mannosyl-(1->2)-alpha-D-mannosyl-(glycan)]-L-asparaginyl-[protein] + UDP-N-acetyl-alpha-D-glucosamine = N(4)-[6-(N-acetyl-alpha-D-glucosaminyl-1-phospho)-alpha-D-mannosyl-(1->2)-alpha-D-mannosyl-(glycan)]-L-asparaginyl-[protein] + UMP + H(+) (RHEA:13581)

Swiss-Prot proteins (3 in 3 organisms):
- Danio rerio (Zebrafish) (Brachydanio rerio): gnptab (Q5RGJ8)
- Homo sapiens (Human): GNPTAB (Q3T906)
- Mus musculus (Mouse): Gnptab (Q69ZN6)
